MNXR180334: TR_met320_c_m

Reaction: nitrobenzene [side 1] = nitrobenzene [side 2]
Mass and charge balanced. Transport between compartments.

The same reaction in each source database:
- ModelSEED rxn33545 (TR_met320_c_m): Nitrobenzol [inside] = Nitrobenzol [outside]
- ModelSEED rxn33546 (TR_met320_c_p): Nitrobenzol [inside] = Nitrobenzol [outside]
